Relations of Homo sapiens Dodecanoyl-ACP (n-C12:0ACP) in Recon X, through Pathway Commons
These relations were computed from reaction records, so a cited paper may support only one of the underlying steps.

Dodecanoyl-ACP (n-C12:0ACP) is produced from 3-Oxotetradecanoyl-[acp] [PMID 4452359, 6137188, 7567999, 7834997, 8962082, 11750882]; dodecanoate [PMID 9159116]; holo-[acyl-carrier protein] [PMID 4452359, 6137188, 7567999, 7834997, 8962082, 9159116 and 1 more]; trans-Dodec-2-enoyl-[acp] [PMID 7567999].
Dodecanoyl-ACP (n-C12:0ACP) is used to produce 3-Oxotetradecanoyl-[acp] [PMID 4452359, 6137188, 7567999, 7834997, 8962082, 11750882]; dodecanoate [PMID 9159116]; holo-[acyl-carrier protein] [PMID 4452359, 6137188, 7567999, 7834997, 8962082, 9159116 and 1 more]; trans-Dodec-2-enoyl-[acp] [PMID 7567999].
Dodecanoyl-ACP (n-C12:0ACP) reacts with carboxyacetyl-[acyl-carrier protein] [PMID 4452359, 6137188, 7567999, 7834997, 8962082, 11750882].